(O16 antigen)x3 undecaprenyl diphosphate (cpd15517) in ModelSEED biochemistry

formula C157H255N3O82P2, charge -2, mass 3555.0; SMILES CC(=O)N[C@H]1[C@@H](OP(=O)([O-])OP(=O)([O-])OC/C=C(\C)CC/C=C(/C)CC/C=C(/C)CC/C=C(/C)CC/C=C(/C)CC/C=C(/C)CC/C=C(/C)CC/C=C(/C)CC/C=C(\C)CC/C=C(\C)CCC=C(C)C)O[C@H](CO[C@H]2O[C@H](CO)[C@@H](O)[C@H](O)[C@H]2O)[C@@H](O)[C@@H]1O[C@@H]1O[C@@H](C)[C@H](O)[C@@H](O[C@H]2O[C@H](CO[C@@H]3O[C@@H]([C@H](O)CO)[C@H](O)[C@H]3O[C@H]3O[C@H](CO[C@H]4O[C@H](CO)[C@@H](O)[C@H](O)[C@H]4O)[C@@H](O)[C@H](O[C@@H]4O[C@@H](C)[C@H](O)[C@@H](O[C@H]5O[C@H](CO[C@@H]6O[C@@H]([C@H](O)CO)[C@H](O)[C@H]6O[C@H]6O[C@H](CO[C@H]7O[C@H](CO)[C@@H](O)[C@H](O)[C@H]7O)[C@@H](O)[C@H](O[C@@H]7O[C@@H](C)[C@H](O)[C@@H](O[C@H]8O[C@H](CO[C@@H]9O[C@@H]([C@H](O)CO)[C@H](O)[C@H]9O)[C@@H](O)[C@H](O)[C@H]8O)[C@H]7OC(C)=O)[C@H]6NC(C)=O)[C@@H](O)[C@H](O)[C@H]5O)[C@H]4OC(C)=O)[C@H]3NC(C)=O)[C@@H](O)[C@H](O)[C@H]2O)[C@H]1OC(C)=O; InChIKey MAEXVFVVTLQJBE-XTNNQTBCSA-L

Synonyms: (O16 antigen)3-undecaprenyl diphosphate

MetaCyc CPD0-2280; BiGG o16a3und

Formed in:
- (O16 antigen)x2 undecaprenyl diphosphate + O16 antigen undecaprenyl diphosphate <=> H+ + Bactoprenyl diphosphate + (O16 antigen)x3 undecaprenyl diphosphate (rxn09023)
Consumed in:
- (O16 antigen)x3 undecaprenyl diphosphate + O16 antigen undecaprenyl diphosphate <=> H+ + Bactoprenyl diphosphate + (O16 antigen)x4 undecaprenyl diphosphate (rxn09024)